Folate Metabolism in Komagataella pastoris
Subsystem of Torres2019 - Contextualized P. pastoris GSMM under glucose growth and various oxygenation levels (BioModels MODEL1910040001), a genome-scale metabolic model of Komagataella pastoris. It holds 31 reactions and 19 genes.

1. Dihydroneopterin monophosphate dephosphorylase (DNMPPA), EC 3.6.1, 3.6.1.-
   H2O + Dihydroneopterin monophosphate -> Phosphate + Dihydroneopterin  (cytosol)
   Genes: COBRAProtein96 [PAS_chr4_0405]

2. dihydrofolate reductase, mitochondrial (DHFRim), EC 1.5.1.3
   H+ + NADPH + 7,8-Dihydrofolate -> NADP + Tetrahydrofolate  (mitochondria)
   Genes: COBRAProtein171 [PAS_chr1-4_0697]

3. formate-tetrahydrofolate ligase, mitochondrial irreversible (FTHFLmi), EC 6.3.4.3
   ATP + Tetrahydrofolate + Formate -> Phosphate + ADP + 10-Formyltetrahydrofolate  (mitochondria)
   Genes: COBRAProtein230 [PAS_chr1-4_0632]

4. methenyltetrahydrifikate cyclohydrolase, mitochondrial (MTHFCm), EC 3.5.4.9
   H2O + 5,10-Methenyltetrahydrofolate <-> H+ + 10-Formyltetrahydrofolate  (mitochondria)
   Genes: COBRAProtein230 [PAS_chr1-4_0632]

5. GTP 8,9-hydrolase (GTP89H), EC 3.5.4.16
   H2O + H+ + GTP -> Formamidopyrimidine nucleoside triphosphate  (cytosol)
   Genes: COBRAProtein502 [PAS_chr1-1_0062]

6. formamidopyrimidine nucleoside triphosphate amidohydrolase (FAPTPAH), EC 3.5.4.16
   H2O + Formamidopyrimidine nucleoside triphosphate -> 2 H+ + Formate + 2,5-Diaminopyrimidine nucleoside triphosphate  (cytosol)
   Genes: COBRAProtein502 [PAS_chr1-1_0062]

7. 2,5-Diaminopyrimidine nucleoside triphosphate mutase (25DAPTPM), EC 3.5.4.16
   2,5-Diaminopyrimidine nucleoside triphosphate -> 2,5-Diamino-6-(5'-triphosphoryl-3',4'-trihydroxy-2'-oxopentyl)-amino-4-oxopyrimidine  (cytosol)
   Genes: COBRAProtein502 [PAS_chr1-1_0062]

8. 2-Amino-4-hydroxy-6-(erythro-1,2,3-trihydroxypropyl) dihydropteridine triphosphate hydrolase (OXPTPH), EC 3.5.4.16
   2,5-Diamino-6-(5'-triphosphoryl-3',4'-trihydroxy-2'-oxopentyl)-amino-4-oxopyrimidine -> H2O + 2-Amino-4-hydroxy-6-(erythro-1,2,3-trihydroxypropyl)dihydropteridine triphosphate  (cytosol)
   Genes: COBRAProtein502 [PAS_chr1-1_0062]

9. alkaline phosphatase (Dihydroneopterin) (AKP1), EC 3.1.3.1
   3 H2O + 2-Amino-4-hydroxy-6-(erythro-1,2,3-trihydroxypropyl)dihydropteridine triphosphate -> 2 H+ + 3 Phosphate + Dihydroneopterin  (cytosol)
   Genes: COBRAProtein342 [PAS_chr2-2_0084]

10. formate-tetrahydrofolate ligase (FTHFLi), EC 6.3.4.3
   ATP + Formate + Tetrahydrofolate -> Phosphate + ADP + 10-Formyltetrahydrofolate  (cytosol)
   Genes: COBRAProtein230 [PAS_chr1-4_0632]

11. N-Formyl-tyrosine synthase (NFORTYRS)
   L-Tyrosine + 10-Formyltetrahydrofolate -> H+ + Tetrahydrofolate + N-Formyl-L-tyrosine  (cytosol)

12. Tetrahydrofolate:L-glutamate gamma-ligase (ADP-forming) (THFGLUS), EC 6.3.2.17
   L-Glutamate + ATP + Tetrahydrofolate <-> H+ + Phosphate + ADP + Tetrahydrofolyl-[Glu](2)  (cytosol)
   Genes: COBRAProtein748 [PAS_chr1-4_0009] or COBRAProtein749 [PAS_chr4_0196]

13. methenyltetrahydrofolate cyclohydrolase (MTHFC), EC 3.5.4.9
   H2O + 5,10-Methenyltetrahydrofolate <-> H+ + 10-Formyltetrahydrofolate  (cytosol)
   Genes: COBRAProtein230 [PAS_chr1-4_0632]

14. folate reductase (FOLR2m), EC 1.5.1.3
   NADP + 7,8-Dihydrofolate -> H+ + NADPH + Folate  (mitochondria)
   Genes: COBRAProtein171 [PAS_chr1-4_0697]

15. 5,6,7,8-Tetrahydrofolate:NADP+ oxidoreductase (FOLR), EC 1.5.1.3
   2 H+ + 2 NADPH + Folate -> 2 NADP + Tetrahydrofolate  (mitochondria)
   Genes: COBRAProtein171 [PAS_chr1-4_0697]

16. 4-amino-4-deoxychorismate synthase (ADCS), EC 2.6.1.85
   L-Glutamine + chorismate -> L-Glutamate + 4-amino-4-deoxychorismate  (cytosol)
   Genes: COBRAProtein652 [PAS_chr2-2_0075]

17. 4-aminobenzoate synthase (ADCL), EC 4.1.3.38
   4-amino-4-deoxychorismate -> H+ + Pyruvate + 4-Aminobenzoate  (cytosol)
   Genes: COBRAProtein651 [PAS_chr4_0940]

18. dihydropteroate synthase (DHPS), EC 2.5.1.15
   2-Amino-4-hydroxy-6-hydroxymethyl-7,8-dihydropteridine + 4-Aminobenzoate -> H2O + Dihydropteroate  (cytosol)
   Genes: COBRAProtein172 [PAS_chr2-2_0302]

19. dihydrofolate synthase (DHFS), EC 6.3.2.12
   L-Glutamate + ATP + Dihydropteroate -> H+ + Phosphate + ADP + 7,8-Dihydrofolate  (cytosol)
   Genes: COBRAProtein748 [PAS_chr1-4_0009] or COBRAProtein749 [PAS_chr4_0196]

20. dihydrofolate reductase (irreversible) (DHFRi), EC 1.5.1.3
   H+ + NADPH + 7,8-Dihydrofolate -> NADP + Tetrahydrofolate  (cytosol)
   Genes: COBRAProtein171 [PAS_chr1-4_0697]

21. dihydropteroate synthase (FOLD3), EC 2.5.1.15
   4-Aminobenzoate + 2-Amino-4-hydroxy-6-hydroxymethyl-7,8-dihydropteridine diphosphate -> Diphosphate + Dihydropteroate  (cytosol)
   Genes: COBRAProtein172 [PAS_chr2-2_0302]

22. dihydroneopterin aldolase (DHNPAm), EC 4.1.2.25
   Dihydroneopterin -> 2-Amino-4-hydroxy-6-hydroxymethyl-7,8-dihydropteridine + Glycolaldehyde  (mitochondria)
   Genes: COBRAProtein172 [PAS_chr2-2_0302]

23. dihydropteroate synthase, mitochondrial (DHPSm), EC 2.5.1.15
   2-Amino-4-hydroxy-6-hydroxymethyl-7,8-dihydropteridine + 4-Aminobenzoate -> H2O + Dihydropteroate  (mitochondria)
   Genes: COBRAProtein172 [PAS_chr2-2_0302]

24. 2-amino-4-hydroxy-6-hydroxymethyldihydropteridine diphosphokinase, mitochondrial (HPPKm), EC 2.7.6.3
   ATP + 2-Amino-4-hydroxy-6-hydroxymethyl-7,8-dihydropteridine -> H+ + AMP + 2-Amino-4-hydroxy-6-hydroxymethyl-7,8-dihydropteridine diphosphate  (mitochondria)
   Genes: COBRAProtein172 [PAS_chr2-2_0302]

25. dihydropteroate synthase, mitochondrial (FOLD3m), EC 2.5.1.15
   2-Amino-4-hydroxy-6-hydroxymethyl-7,8-dihydropteridine diphosphate + 4-Aminobenzoate -> Diphosphate + Dihydropteroate  (mitochondria)
   Genes: COBRAProtein172 [PAS_chr2-2_0302]

26. 5-formethyltetrahydrofolate cyclo-ligase (FTHFCL), EC 6.3.3.2
   ATP + 5-Formyltetrahydrofolate -> Phosphate + ADP + 5,10-Methenyltetrahydrofolate  (cytosol)
   Genes: COBRAProtein578 [PAS_chr4_0247]

27. methylenetetrahydrofolate dehydrogenase (NADP) (MTHFD), EC 1.5.1.15
   NADP + 5,10-Methylenetetrahydrofolate <-> NADPH + 5,10-Methenyltetrahydrofolate  (cytosol)
   Genes: COBRAProtein849 [PAS_chr1-3_0220]

28. methylenetetrahydrofolate dehydrogenase (NAD) (MTHFD2i), EC 1.5.1.15
   NAD+ + 5,10-Methylenetetrahydrofolate -> NADH + 5,10-Methenyltetrahydrofolate  (cytosol)
   Genes: COBRAProtein849 [PAS_chr1-3_0220]

29. methylenetetrahydrofolate dehydrogenase (NADP), mitochondrial (MTHFDm), EC 1.5.1.15
   NADP + 5,10-Methylenetetrahydrofolate <-> NADPH + 5,10-Methenyltetrahydrofolate  (mitochondria)
   Genes: COBRAProtein230 [PAS_chr1-4_0632]

30. tetrahydrofolate aminomethyltransferase, mitochondrial (THFATm), EC 2.1.2.10
   H2O + 5,10-Methenyltetrahydrofolate -> H+ + 5-Formyltetrahydrofolate  (mitochondria)
   Genes: COBRAProtein191 [PAS_FragB_0053] or COBRAProtein192 [PAS_chr2-2_0492] or COBRAProtein190 [PAS_FragB_0009] or (COBRAProtein478 [PAS_chr1-4_0593] and COBRAProtein479 [PAS_chr2-2_0294])

31. 5,10-methylenetetrahydrofolatereductase (NADPH) (MTHFR3), EC 1.5.1.20
   H+ + NADPH + 5,10-Methylenetetrahydrofolate -> NADP + 5-Methyltetrahydrofolate  (cytosol)
   Genes: COBRAProtein850 [PAS_chr2-2_0145] or COBRAProtein851 [PAS_chr2-2_0182]